Organism: Mus musculus
Source: CORUM
Cell line: brain
Purification: affinity chromatography technologies
Reference: PMID 24668814

Subunits (2):
- Kif5b (kinesin family member 5B): Kinesin-1 heavy chain
- Zfyve27 (zinc finger, FYVE domain containing 27): Protrudin

Complex: Spg33-Kif5b complex
Protrudin is an integral membrane protein that regulates polarized vesicular trafficking in neurons. It possesses a hairpin domain and interacts with HSP-related proteins including myelin proteolipid protein 1 (SPG2), atlastin-1 (SPG3A), REEP1 (SPG31), REEP5 (similar to REEP1), Kif5A (SPG10), Kif5B, Kif5C, andreticulon 1, 3, and 4 (similar to reticulon 2, SPG12). Membrane topology analysis indicated that one of three hydrophobic segments of protrudin forms a hydrophobic hairpin domain similar to those of other SPG proteins. Protrudin was found to localize predominantly to the tubular endoplasmic reticulum (ER), and forced expression of protrudin promoted the formation and stabilization of the tubular ER network. Protrudin facilitates the interaction of Kif5 with Rab11, VAP family proteins, Surf4, and reticulon proteins, suggesting that it serves as an adaptor protein and that the protrudin-Kif5 complex contributes to the transport of these proteins in neurons.
Synonyms: Zfyve27-Kif5b complex; Protrudin-Kif5b complex
Functions: endoplasmic reticulum; endoplasmic reticulum tubular network assembly; endoplasmic reticulum tubular network maintenance; vesicle-mediated transport
Disease: The protrudin gene (ZFYVE27) is mutated in a subset of human individuals with hereditary spastic paraplegia (HSP), and protrudin is therefore also referred to as spastic paraplegia 33 (SPG33). It is suggested that protrudin contributes to the regulation of ER morphology and function, and that its deregulation by mutation is a causative defect in HSP.
